Intracellular vesicular trafficking-cellular organelle rough endoplasmic reticulum (RER) Coat protein I and Coat protein II form vesicles that mediate cargo transport between Golgi to ER and ER to Golgi, respectively
Conceptual Evolution of Cell Signaling. Arathi Nair, et al. Int J Mol Sci. 2019 Jul;20(13):3292. PMC6651758, F5

Overview of intracellular vesicular trafficking-cellular organelle rough endoplasmic reticulum (RER) Coat protein I and Coat protein II form vesicles that mediate cargo transport between Golgi to ER and ER to Golgi, respectively. Of the major endocytosis pathways, clathrin-coated vesicles form the early endosomes that mature into late endosomes that subsequently fuse with lysosomes leading to protein recycling. Clathrin, by associating with Adaptor protein (AP) 1 and 2, extends vesicular transport that involves trans-Golgi network. AP3 however, transports proteins to lysosomes and other related organelles. Moreover, receptor endocytosis (GPCR) can occur in clathrin-dynamin-dependent manner. Caveolin also forms endosomal vesicles and joins in the classical endocytic pathway. Phagocytic cells engulf pathogens and effect its lysosomal degradation.

Text mining of the figure suggests these Homo sapiens genes: JUND, TFAP2A, FOSL2, JUNB, CLTB, CLTC, CLTA, JUN, FOSB, FOSL1, NMUR1, TG, FOS
